Vmn1r40 (MGI:MGI:2148518)
Organism: Mus musculus
Type: Gene Ontology causal activity model

Annotated activities:
- Vmn1r40 acts causally upstream of or within sensory perception of chemical stimulus [PMID 11116090]
- Vmn1r40 has signaling receptor activity [PMID 11116090]